Reaction: O-Acetyl-L-serine + Zeatin <-> Acetate + Lupinate (SABIO-RK)
Pathways: Biosynthesis of secondary metabolites; Zeatin biosynthesis
KEGG Reaction: R03133